MNXR117442: RXN-12252.c

Reaction: salicyl alcohol + H(+) + 1-hydroxy-6-oxocyclohex-2-ene-1-carboxylate = (2-hydroxyphenyl)methyl 1-hydroxy-6-oxocyclohex-2-ene-1-carboxylate + H2O
Mass and charge balanced.
Compounds:
- salicyl alcohol (MNXM1855; chebi:16464), C7H8O2, charge 0, SMILES OCC1=C(O)C=CC=C1
- H(+) (MNXM1; mnx:PROTON), H, charge 1, SMILES [H+]
- 1-hydroxy-6-oxocyclohex-2-ene-1-carboxylate (MNXM6951; metacycM:CPD-13172), C7H7O4, charge -1, SMILES O=C([O-])C1(O)C=CCCC1=O
- (2-hydroxyphenyl)methyl 1-hydroxy-6-oxocyclohex-2-ene-1-carboxylate (MNXM9101; metacycM:CPD-13174), C14H14O5, charge 0, SMILES O=C1CCC=CC1(O)C(=O)OCC1=CC=CC=C1O
- H2O (WATER; mnx:WATER), H2O, charge 0, SMILES [H]O[H]
EC numbers: 3.1.1.1 (carboxylesterase)

The same reaction in each source database:
- MetaCyc RXN-12252: (2-hydroxyphenyl)methyl 1-hydroxy-6-oxocyclohex-2-ene-1-carboxylate + H2O => 1-hydroxy-6-oxocyclohex-2-ene-1-carboxylate + salicyl alcohol + H+
- ModelSEED rxn22711 (RXN-12252.c): H+ + Saligenin + 6-hydroxy-2-cyclohexen-one-carboxylate = H2O + 2-cyclohexene-1-carboxylic acid, 1-hydroxy-6-oxo-, (2-hydroxyphenyl)methyl ester
